Pathway figure: Key components of NFKB signaling pathways
Paper: Genomics of the NF-κB signaling pathway: hypothesized role in ovarian cancer. Kristin L. White, et al. Cancer Causes Control. ;22(5):785-801. PMC3119514, F1

Caption: Key components of NF-κB signaling pathways. Color-coding of molecules: activators = yellow, NF-κB subunits = blue, inhibitors = red, degradators = green, nuclear function = cream. Canonical pathway: Binding of extracellular signaling molecules to receptors leads to recruitment of activation proteins, phosphorylation of IKKβ, activation of the IKK complex (IKKα, IKKβ, and NEMO), and processing of p105 and p100 into functional p50 and p52 by the ubiquitin ligase SCFβ-TrCP complex. Activated IKK complex phosphorylates IκB, marking it for ubiquitination by the SCFβ-TrCP complex and degradation. The main canonical NF-κB dimer, p65/p50, is activated and translocates to the nucleus to initiate gene transcription with the RNA polymerase II preinitiation complex (PIC). Non-canonical pathway: Ligase and receptor coupling leads to NIK and IKKα activation, which initiates processing of p100 into functional p52 by the SCFβ-TrCP complex. The p52/Rel-B dimer translocates to the nucleus to initiate gene expression through the RNA polymerase II PIC
